Reaction: trans-Zeatin riboside + H2O <=> Zeatin + D-Ribose
KEGG reaction R08073

Equation
trans-Zeatin riboside + H2O <=> Zeatin + D-Ribose

Compounds
* H2O (C00001, H2O)
* D-Ribose (C00121, C5H10O5)
* Zeatin (C00371, C10H13N5O)
* trans-Zeatin riboside (C16431, C15H21N5O5)

Substrate-product pairs
* Zeatin / trans-Zeatin riboside (RC00063)
* D-Ribose / trans-Zeatin riboside (RC00318)

Pathways
* Zeatin biosynthesis (map00908)
* Metabolic pathways (map01100)
* Biosynthesis of secondary metabolites (map01110)
